Curated chemical-gene interactions, Comparative Toxicogenomics Database
Organism: Bos taurus

Effects on cell and tissue processes:
- the compound results in increased glucose catabolic process to lactate, in Blastocyst (PMID 31129258)
- the compound results in decreased maintenance of cell number, in Trophoblasts (PMID 31129258)
- the compound results in increased positive regulation of carbohydrate metabolic process, in Blastocyst (PMID 31129258)

Compound: Atrazine (MeSH D001280)
